MNXR206784: reaction in the MetaNetX namespace

Reaction: UDP + Reduced thioredoxin = Oxidized thioredoxin + dUDP + H2O
Not balanced or not checked.

The same reaction in each source database:
- VMH RNDR4: UDP + Reduced thioredoxin => Water + dUDP + Oxidized thioredoxin
